Pathway: AMP biosynthesis via salvage pathway
Organism: Synechococcus sp. (strain CC9311)

Class: Purine metabolism

Sub-pathway: AMP from ADP
Step 1 of 1: Adenylate kinase, gene adk (sync_0418), UniProt Q0ID24, EC 2.7.4.3
  AMP + ATP = 2 ADP [RHEA:12973]
  Location: Cytoplasm
  Evidence for the pathway: by sequence model

Sub-pathway: AMP from adenine
Step 1 of 1: Adenine phosphoribosyltransferase, gene apt (sync_1226), UniProt Q0IAT7, EC 2.4.2.7
  AMP + diphosphate = 5-phospho-alpha-D-ribose 1-diphosphate + adenine [RHEA:16609]
  Location: Cytoplasm
  Evidence for the pathway: by sequence model
